# TPP regulon

Organism: Streptococcus agalactiae 2603V/R
Source: RegPrecise 3
Regulator type: RNA regulatory element
Size: 9 genes in 2 operons
Method: comparative genomics reconstruction; positions are relative to the first gene's start codon

Regulated operons:
Operon thiW-ykoE-ykoD-ykoC-tenA-thiD-thiM-thiE
  Element: TAGGACATTTGGGGT... at -244 (score 60.3)
  thiW (SAG0835): Substrate-specific component ThiW of predicted thiazole ECF transporter
  ykoE (SAG0836): Substrate-specific component YkoE of thiamin-regulated ECF transporter for HydroxyMethylPyrimidine
  ykoD (SAG0837): Duplicated ATPase component YkoD of energizing module of thiamin-regulated ECF transporter for HydroxyMethylPyrimidine
  ykoC (SAG0838): Transmembrane component YkoC of energizing module of thiamin-regulated ECF transporter for HydroxyMethylPyrimidine
  tenA (SAG0839): Thiaminase II (EC 3.5.99.2)
  thiD (SAG0840): Phosphomethylpyrimidine kinase (EC 2.7.4.7)
  thiM (SAG0841): Hydroxyethylthiazole kinase (EC 2.7.1.50)
  thiE (SAG0842): Thiamin-phosphate pyrophosphorylase (EC 2.5.1.3)
Operon thiT
  Element: TAAATACACAAGGGA... at -157 (score 58.7)
  thiT (SAG0817): Substrate-specific component ThiT of thiamin ECF transporter

Biological process: Thiamine biosynthesis
Effector: Thiamine pyrophosphate
Regulator family: RF00059
Regulog: TPP - Streptococcaceae
